Organism: Schizosaccharomyces pombe
Source: Gene Ontology annotations (PomBase)

Repressed targets (1):
- cut1 (SPCC5E4.04), separase: target of endopeptidase inhibitor activity, author statement, during or as part of mitotic metaphase, negative regulation of mitotic sister chromatid separation, PMID 10651900; target of endopeptidase inhibitor activity, author statement, PMID 9635190

Protein: cut2
Regulator gene: SPBC14C8.01c, securin cut2
